MNXR117823: diacylglycerol kinase (CTP)

Reaction: CDP (MNXM1102191) + a phosphatidate (MNXM1107831) + H(+) (MNXM1) = CTP (MNXM1103718) + a 1,2-diacyl-sn-glycerol (MNXM738562)
Mass and charge balanced.
Compounds:
- CDP (MNXM1102191; chebi:58069), C9H12N3O11P2, charge -3, SMILES NC1=NC(=O)N([C@@H]2O[C@H](COP(=O)([O-])OP(=O)([O-])[O-])[C@@H](O)[C@H]2O)C=C1
- a phosphatidate (MNXM1107831; metacycM:L-PHOSPHATIDATE), C5H5O8P*2, charge -2, SMILES [*]C(=O)OC[C@H](COP(=O)([O-])[O-])OC([*])=O
- H(+) (MNXM1; mnx:PROTON), H, charge 1, SMILES [H+]
- CTP (MNXM1103718; chebi:37563), C9H12N3O14P3, charge -4, SMILES NC1=NC(=O)N([C@@H]2O[C@H](COP(=O)([O-])OP(=O)([O-])OP(=O)([O-])[O-])[C@@H](O)[C@H]2O)C=C1
- a 1,2-diacyl-sn-glycerol (MNXM738562; metacycM:DIACYLGLYCEROL), C5H6O5*2, charge 0, SMILES [*]C(=O)OC[C@H](CO)OC([*])=O
EC numbers: 2.7.1.174 (diacylglycerol kinase (CTP))

The same reaction in each source database:
- MetaCyc RXN-12959: CTP + a 1,2-diacyl-sn-glycerol => CDP + a phosphatidate + H+
